Relations of Homo sapiens PDE9A in Comparative Toxicogenomics Database, through Pathway Commons
Gene-to-gene relations here were derived automatically, often by joining two papers through a shared chemical. They need not mean that one gene acts on the other.

PDE9A controls consumption of 3',5'-cyclic AMP [PMID 9624146]; 3',5'-cyclic GMP [PMID 8557689, 9624146, 17307970].
PDE9A has its expression controlled by NOG [PMID 27188386]; TGFB1 [PMID 30165855].
PDE9A has its state changed by ABCB1 [PMID 25728017, 28903495]; ALAD [PMID 16341691, 19515364, 20510440, 28903495, 30025905, 30081045]; ALDH2 [PMID 28212632, 28903495]; BACH1 [PMID 28903495, 36096218]; GCLM [PMID 25728017, 28903495]; GSTT1 [PMID 25728017, 28903495]; HECTD4 [PMID 28212632, 28903495]; MT2A [PMID 22005883, 28903495]; MYL2 [PMID 28212632, 28903495]; SLC11A2 [PMID 25483413, 28903495]; SLC4A7 [PMID 17687451, 28903495]; STIM1 [PMID 24953315, 28903495]; TRPC1 [PMID 24953315, 28903495]; VDR [PMID 19515364, 20692022, 23433214, 28903495].
PDE9A is affected by 17beta-estradiol [PMID 30165855]; 17beta-hydroxy-5alpha-androstan-3-one [PMID 17679089, 29581250]; 2,3,7,8-tetrachlorodibenzodioxine [PMID 20106945, 21632981, 26290441]; 2-palmitoylglycerol [PMID 37199045]; Aflatoxin B2 alpha [PMID 30157460]; CGP 52608 [PMID 28238834]; aflatoxin B1 [PMID 19770486, 20106945, 21641981, 30157460]; all-trans-retinoic acid [PMID 21934132, 33167477]; benzo[a]pyrene [PMID 19770486, 20106945, 21632981, 22316170, 26238291, 27901495 and 1 more]; benzo[e]pyrene [PMID 30157460]; bisphenol A [PMID 28505145, 31601247]; cadmium dichloride [PMID 25596134]; carbamazepine [PMID 25979313]; celastrol [PMID 17010675]; chloroacetaldehyde [PMID 25596134]; cyclosporin A [PMID 25562108, 25596134]; dioxygen [PMID 25596134]; dorsomorphin [PMID 27188386]; fonofos [PMID 22847954]; gedunin [PMID 17010675]; lead(0) [PMID 28903495]; leflunomide [PMID 28988120]; methapyrilene [PMID 30157460]; nickel atom [PMID 24768652, 25583101]; nickel sulfate [PMID 22714537].
PDE9A is affected by paracetamol [PMID 26690555]; parathion [PMID 22847954]; phenylmercury acetate [PMID 27188386]; progesterone [PMID 21540246]; silicon dioxide [PMID 25895662]; sulforaphane [PMID 31838189]; terbufos [PMID 22847954]; testosterone [PMID 17679089, 33359661]; trichostatin A [PMID 15901671, 24935251, 26272509, 27188386]; urethane [PMID 28818685]; valproic acid [PMID 15901671, 23179753, 25192806, 25979313, 28001369, 29154799].
PDE9A is in a complex with RORA.